Metaxin complex (Mtx1, Mtx2), mitochondrial
Organism: Mus musculus
Source: CORUM 5.0

Subunits:
Mtx1
Mtx2